RECQL: innate immunity interactions
Curated in InnateDB. Organism: Homo sapiens.

- RECQL physically associates with CDK6 promoter (physical association; CDK6 DNA). chromatin immunoprecipitation assay, epithelial cell, breast adenocarcinoma cell line, PMID 24932474
- RECQL physically associates with EBNA1BP2 promoter (physical association). chromatin immunoprecipitation assay, epithelial cell, breast adenocarcinoma cell line, PMID 24932474
- RECQL physically associates with EZR promoter (physical association). chromatin immunoprecipitation assay, epithelial cell, breast adenocarcinoma cell line, PMID 24932474
- RECQL physically associates with ITGA2 promoter (physical association; ITGA2 DNA). chromatin immunoprecipitation assay, epithelial cell, breast adenocarcinoma cell line, PMID 24932474
- RECQL physically associates with ITGA3 promoter (physical association; ITGA3 DNA). chromatin immunoprecipitation assay, epithelial cell, breast adenocarcinoma cell line, PMID 24932474
- RECQL physically associates with RRAS promoter (physical association; RRAS DNA). chromatin immunoprecipitation assay, epithelial cell, breast adenocarcinoma cell line, PMID 24932474